Repriming DNA synthesis: an intrinsic restart pathway that maintains efficient genome replication
Repriming DNA synthesis: an intrinsic restart pathway that maintains efficient genome replication. Lewis J Bainbridge, et al. Nucleic Acids Res. 2021 May 21;49(9):4831-4847. PMC8136793, F1

DNA damage tolerance pathways. Obstacles on the DNA template (red diamond) block ongoing DNA replication (blue arrows) and lead to fork stalling. This leads to helicase/polymerase uncoupling, generating tracts of ssDNA, which is bound by RPA (yellow circles). DNA damage tolerance mechanisms allow DNA replication to continue in the presence of such impediments. Translesion synthesis employs specialised polymerases (green oval) to insert bases opposite damaged templating bases (orange line indicates this insertion). Fork reversal begins as the recombinase Rad51 (orange circle) replaces RPA, and, along with the recruitment of additional factors, promotes the transient remodelling of a replication fork into a stabilised ‘chicken foot’ structure to allow for lesion repair or template switching. Rad51 and BRCA 1/2 (grey oval) are factors that prevent degradation of this reversed fork structure. Template switching requires strand invasion to use the newly replicated strand as a template instead of the damaged parental strand. Dormant origin firing is activated when the replication fork slows or stalls to ensure replication is completed in a timely manner. Dormant origin firing can occur alongside the other mechanisms of DDT. Finally, repriming requires de novo primer synthesis downstream of the lesion (red arrow) from which replication can be resumed by a replicative polymerase. In vertebrate cells, this is dependent on PrimPol (pink oval), which is recruited by RPA to ssDNA.

Possible Homo sapiens genes, matched automatically to the figure's text: RAD51, DDT, PRIMPOL
